let-7c is predicted to target the RAS signaling pathway and miR-98
miRTar2GO: a novel rule-based model learning method for cell line specific microRNA target prediction that integrates Ago2 CLIP-Seq and validated microRNA–target interaction data. Alireza Ahadi, et al. Nucleic Acids Res. 2017 Apr 7;45(6):e42-e42. PMC5389546, F3

let-7c is predicted to target the RAS signaling pathway and miR-98. The figure shows the modified diagram of the RAS signaling pathway generated by hiPathDB. * indicates experimentally validated let-7c targets in RAS signaling pathway used in training of miRTar2GO. The Green colored boxes indicate let-7c targets in RAS signaling pathway predicted by miRTar2GO. miR-98, a member of the let-7 miRNA family, is added to the figure.

Possible Homo sapiens genes, matched automatically to the figure's text: ME1, NF1, RHO, BAD, LAT, RAF1, NOM1, NFIB
Possible Mus musculus genes, matched automatically to the figure's text: ras, Me1, Nf1, Rho, Bad, Fasl, Lat, te, Raf1, Nom1, Nfib, tb, rol, Rras
